A biochemical reaction

Equation:
cis-1,3-Dichloropropene + H2O <=> cis-3-Chloro-2-propene-1-ol + Hydrochloric acid

Compounds:
  H2O (C00001, H2O)
  Hydrochloric acid (C01327, HCl)
  cis-1,3-Dichloropropene (C06610, C3H4Cl2)
  cis-3-Chloro-2-propene-1-ol (C06612, C3H5ClO)

Substrate-product pairs:
  cis-1,3-Dichloropropene / cis-3-Chloro-2-propene-1-ol (RC01340)

Pathways:
  Chloroalkane and chloroalkene degradation (map00625)
  Metabolic pathways (map01100)
  Microbial metabolism in diverse environments (map01120)

Name of this reaction: cis-1,3-dichloropropene chlorohydrolase
KEGG reaction R05368

Enzymes:
  haloalkane dehalogenase (EC 3.8.1.5)

Orthologs:
  haloalkane dehalogenase (dhaA, K01563)
